Organism: Bacillus subtilis 168
Source: SubtiWiki

Genes in order:
1. yhjR (BSU_10610): spore coat protein
2. yhjQ (BSU_10600): copper storage protein

Repressed by: gerE
Sigma factor: sigE, sigK

Operon: yhjR->yhjQ operon
